ropn1l (ZFIN:ZDB-GENE-040724-235)
GO-CAM causal activity model. Organism: Danio rerio.

Annotated activities:
- ropn1l acts causally upstream of or within spermatid development [PMID 19936986]